2,3-bisphosphoglycerate-independent phosphoglycerate mutase (gene GPMI, UniProt Q2GGW3, HMDBP13201); also called BPG-independent PGAM, Phosphoglyceromutase, iPGM

Organism: Ehrlichia chaffeensis str. Arkansas
EC: 5.4.2.12
Specific function: Catalyzes the interconversion of 2-phosphoglycerate and 3-phosphoglycerate.
Domains: Metalloenzyme (PF01676), iPGM_N (PF06415)

Pathways
Biosynthesis of amino acids (map01230); Biosynthesis of secondary metabolites (map01110); Carbon metabolism (map01200); Glycine, serine and threonine metabolism (map00260); glycolysis; Glycolysis / Gluconeogenesis (map00010); Methane metabolism (map00680); Microbial metabolism in diverse environments (map01120)

Gene Ontology
Biological process: glucose catabolic process; glycolysis
Cellular component: cytoplasm
Molecular function: manganese ion binding; 2,3-bisphosphoglycerate-independent phosphoglycerate mutase activity

References
PMID 16482227